# TNK1 (tyrosine kinase non receptor 1)

Organism: Homo sapiens
Source: PhosphoSitePlus regulatory sites

Modified sites with a known effect (2):
- Y277 phosphorylation: LGGARGRyVMGGPRP | domain PK_Tyr_Ser-Thr | function: enzymatic activity, induced | PMID 36334623
- S502 phosphorylation: RMKGISRsLESVLSL | function: molecular association, regulation; intracellular localization; enzymatic activity, inhibited; phosphorylation | process: cell growth, inhibited | protein binding: 14-3-3 sigma (induced); 14-3-3 beta (induced); 14-3-3 theta (induced); 14-3-3 zeta (induced); 14-3-3 epsilon (induced); 14-3-3 gamma (induced) | note: inhibits substrate phosphorylation | PMID 34504101; 36402225

Protein type: EC 2.7.10.2; KINASE; Kinase, protein; Protein kinase, TK; Protein kinase, tyrosine (non-receptor)
UniProt: Q13470
